Organism: Rattus norvegicus
Source: CORUM 5.0

Subunits:
1. Actn2
2. Camk2a
3. Grin2b
4. Lrrc7

Complex: Actn2-Camk2a-Grin2b-Lrrc7 complex